Gja1 (MGI:MGI:95713)
Organism: Mus musculus, Vertebrata
Type: Gene Ontology causal activity model

Annotated activities:
- Gja1 has beta-tubulin binding; occurs in brain [PMID 15084279]
- Gja1 has gap junction channel activity; occurs in astrocyte [PMID 15084279]
- Gja1 has gap junction channel activity [PMID 11397787]
- Gja1 acts causally upstream of or within regulation of heart contraction [PMID 11179202, PMID 11397787]
- Gja1 acts causally upstream of or within heart development (results in development of right ventricle cardiac muscle) [PMID 16624854]
- Gja1 acts causally upstream of or within lens development in camera-type eye [PMID 9620080]
- Gja1 acts causally upstream of or within cell-cell signaling [PMID 11397787]
- Gja1 acts causally upstream of or within epithelial cell maturation (occurs in neural tube lateral wall; results in maturation of neurecto-epithelial cell) [PMID 16624854]
- Gja1 acts causally upstream of or within regulation of ventricular cardiac muscle cell membrane depolarization [PMID 9109444]
- Gja1 acts causally upstream of or within regulation of atrial cardiac muscle cell membrane depolarization [PMID 10969038]
- Gja1 acts causally upstream of or within in utero embryonic development [PMID 9486664]
- Gja1 acts causally upstream of or within skeletal muscle tissue regeneration [PMID 15601660]
- Gja1 acts causally upstream of or within cell-cell junction organization [PMID 9620080]
- Gja1 acts causally upstream of or within osteoblast differentiation [PMID 21934140]
- Gja1 acts causally upstream of or within milk ejection reflex [PMID 20089884]
- Gja1 acts causally upstream of or within positive regulation of gene expression (input Shh) [PMID 19439426]
- Gja1 acts causally upstream of or within epithelial cell maturation (occurs in neural tube roof plate; results in maturation of neurecto-epithelial cell) [PMID 16624854]
- Gja1 acts causally upstream of or within cardiac conduction [PMID 10969038]
- Gja1 acts causally upstream of or within atrial ventricular junction remodeling [PMID 10969038]
- Gja1 acts causally upstream of or within cardiac conduction (occurs in heart ventricle) [PMID 9109444]
- Gja1 acts causally upstream of or within positive regulation of gene expression (input Bmp2) [PMID 19439426]
- Gja1 acts causally upstream of or within regulation of ventricular cardiac muscle cell membrane repolarization [PMID 10969038]
- Gja1 acts causally upstream of or within embryonic digit morphogenesis [PMID 19439426]
- Gja1 acts causally upstream of or within regulation of bone mineralization [PMID 21346198]
- Gja1 acts causally upstream of or within neuron migration (occurs in cerebral cortex; results in movement of neuroblast (sensu Vertebrata)) [PMID 12638734]
- Gja1 acts causally upstream of or within blood vessel morphogenesis [PMID 16624854]
- Gja1 acts causally upstream of or within cell communication by chemical coupling [PMID 15084279]
- Gja1 acts causally upstream of or within regulation of bone remodeling [PMID 21346198]
- Gja1 acts causally upstream of or within heart looping [PMID 9486664]
- Gja1 acts causally upstream of or within embryonic heart tube development [PMID 14732399]
- Gja1 acts causally upstream of or within positive regulation of striated muscle tissue development [PMID 15601660]
- Gja1 acts causally upstream of or within negative regulation of gene expression [PMID 19439426]
- Gja1 acts causally upstream of or within cell communication by electrical coupling [PMID 15084279]
- Gja1 acts causally upstream of or within adult heart development (results in development of heart) [PMID 9486664]
- Gja1 has protein binding; input Dbn1; occurs in brain [PMID 15084279]
- Gja1 has protein binding; input Scn1b; occurs in cardiac muscle cell; occurs in ventricle cardiac muscle [PMID 15272007]
- Gja1 has protein binding; input Scn5a; occurs in cardiac muscle cell; occurs in ventricle cardiac muscle [PMID 15272007]
- Gja1 has signaling receptor binding; input P2rx7; occurs in peritoneal macrophage [PMID 15331634]
- Gja1 has signaling receptor binding; input P2rx7; occurs in macrophage [PMID 15331634]
Other statements:
- Gja1 (located in Golgi apparatus) [PMID 15084279]
- Gja1 (located in apical plasma membrane (part of lens epithelial cell)) [PMID 9620080]
- Gja1 (located in cell junction) [PMID 15601660]
- Gja1 (located in cell-cell junction (part of cardiac muscle cell; part of atrium cardiac muscle)) [PMID 21296051]
- Gja1 (located in cell-cell junction (part of macrophage)) [PMID 15331634]
- Gja1 (located in cell-cell junction) [PMID 15084279]
- Gja1 (located in contractile muscle fiber) [PMID 21708977]
- Gja1 (located in cytoplasm (part of lens epithelial cell)) [PMID 9620080]
- Gja1 (located in cytosol (part of macrophage)) [PMID 15331634]
- Gja1 (located in fascia adherens) [PMID 11732910]
- Gja1 (located in gap junction (part of basal-myoepithelial cell of mammary gland)) [PMID 20089884]
- Gja1 (located in gap junction (part of cardiac muscle cell; part of ventricle cardiac muscle)) [PMID 11922902]
- Gja1 (located in gap junction) [PMID 14595769]
- Gja1 (located in intercalated disc (part of atrium cardiac muscle; part of cardiac muscle cell)) [PMID 18178574]
- Gja1 (located in intercalated disc (part of ventricle cardiac muscle; part of cardiac muscle cell)) [PMID 15272007]
- Gja1 (located in intercalated disc) [PMID 27799555]
- Gja1 (located in lateral plasma membrane (part of lens epithelial cell)) [PMID 9620080]
- Gja1 (located in membrane (part of brain)) [PMID 15084279]
- Gja1 (located in plasma membrane (part of astrocyte)) [PMID 15084279]
- Gja1 (located in plasma membrane (part of macrophage)) [PMID 15331634]
- Gja1 (located in plasma membrane) [PMID 17164264]